MNXR157752: Glycogen branching enzyme

Reaction: ADP-alpha-D-glucose (MNXM1105977) + 1,4-alpha-D-glucan (MNXM733515) = ADP (MNXM40333) + Glycogen (MNXM738130)
Not balanced or not checked.
Compounds:
- ADP-alpha-D-glucose (MNXM1105977; chebi:57498), C16H23N5O15P2, charge -2, SMILES NC1=NC=NC2=C1N=CN2[C@@H]1O[C@H](COP(=O)([O-])OP(=O)([O-])O[C@H]2O[C@H](CO)[C@@H](O)[C@H](O)[C@H]2O)[C@@H](O)[C@H]1O
- 1,4-alpha-D-glucan (MNXM733515; biggM:14glucan), C36H62O31, charge 0, SMILES OCC1OC(OC2C(CO)OC(OC3C(CO)OC(OC4C(CO)OC(OC5C(CO)OC(OC6C(CO)OC(O)C(O)C6O)C(O)C5O)C(O)C4O)C(O)C3O)C(O)C2O)C(O)C(O)C1O
- ADP (MNXM40333; chebi:456216), C10H12N5O10P2, charge -3, SMILES NC1=NC=NC2=C1N=CN2[C@@H]1O[C@H](COP(=O)([O-])OP(=O)([O-])[O-])[C@@H](O)[C@H]1O
- Glycogen (MNXM738130; biggM:glycogen), C24H42O21, charge 0, SMILES OCC1OC(OC2C(CO)OC(OC3C(CO)OC(OC4C(CO)OC(O)C(O)C4O)C(O)C3O)C(O)C2O)C(O)C(O)C1O

The same reaction in each source database:
- BiGG GLCBRAN3 (Glycogen branching enzyme): ADP C10H12N5O10P2 + Glycogen C6H10O5 + H+ = 1,4-alpha-D-glucan + ADPglucose C16H23N5O15P2
